EC 1.1.1.118: glucose 1-dehydrogenase (NAD+) (BRENDA)
Synonyms: D-aldohexose dehydrogenase, D-glucose:NAD oxidoreductase, dehydrogenase, glucose (nicotinamide adenine dinucleotide), GDH, GDH1, glucose 1-dehydrogenase, glucose dehydrogenase, SyGDH
BRENDA pathways: Entner Doudoroff pathway
KEGG pathways: Galactose metabolism; Microbial metabolism in diverse environments; Pentose phosphate pathway
MetaCyc pathways: D-galactose degradation II

Hu, A.S.L.; Cline, A.L. The regulation of some sugar dehydrogenases in a Pseudomonad (1964), Biochim. Biophys. Acta, 93, 237-245.
Organisms: Pseudomonas sp., Pseudomonas sp. G6
Substrates and products: D-glucose + NAD+ -> D-glucono-1,5-lactone + NADH + H+ [Pseudomonas sp., Pseudomonas sp. G6]
Cofactors: NAD+ (cofactor) [Pseudomonas sp.]

Kobayashi, Y.; Horikoshi, K. Identification and growth characteristics of alkalophilic Corynebacterium sp. which produces NAD(P)-dependent maltose dehydrogenase and glucose dehydrogenase (1980), Agric. Biol. Chem., 44, 41-47.
Organisms: Corynebacterium sp., Corynebacterium sp. No. 93-1
Protein: No. 93-1 [Corynebacterium sp., Corynebacterium sp. No. 93-1]
Substrates and products: D-glucose + NAD+ -> D-glucono-1,5-lactone + NADH + H+ [Corynebacterium sp., Corynebacterium sp. No. 93-1]
Cofactors: NAD+ (cofactor) [Corynebacterium sp.]
pH optimum: 10-10.2 [Corynebacterium sp.]
Temperature optimum: 35 °C [Corynebacterium sp.]
pH stability: 6-8 (30°C, 30 min, stable) [Corynebacterium sp.]
Thermal stability: 35 °C (pH 7.0, 10 min, stable up to) [Corynebacterium sp.]

Anderson, R.L.; Dahms, A.S. D-Aldohexose dehydrogenase (1975), Methods Enzymol., 41, 147-150.
Organisms: Pseudomonas sp., Pseudomonas sp. MSU-1
Protein: MSU-1 [Pseudomonas sp., Pseudomonas sp. MSU-1]
Substrates and products: 2-deoxy-D-galactose + NAD+ -> 2-deoxy-D-galactono-1,5-lactone + NADH [Pseudomonas sp.]; 2-deoxy-D-glucose + NAD+ -> 2-deoxy-D-glucono-1,5-lactone + NADH + H+ [Pseudomonas sp., Pseudomonas sp. MSU-1]; 3,6-dideoxy-D-galactose + NAD+ -> 3,6-dideoxy-D-galactono-1,5-lactone + NADH [Pseudomonas sp.]; 6-deoxy-D-galactose + NAD+ -> 6-deoxy-D-galactono-1,5-lactone + NADH [Pseudomonas sp.]; 6-deoxy-D-glucose + NAD+ -> 6-deoxy-D-glucono-1,5-lactone + NADH + H+ [Pseudomonas sp.]; D-allose + NAD+ -> D-allono-1,5-lactone + NADH [Pseudomonas sp.]; D-altrose + NAD+ -> D-altrono-1,5-lactone + NADH [Pseudomonas sp.]; D-fucose + NAD+ <=> D-fucono-1,5-lactone + NADH + H+ [Pseudomonas sp.]; D-galactose + NAD+ -> D-galactono-1,5-lactone + NADH [Pseudomonas sp., Pseudomonas sp. MSU-1]; D-glucose + NAD+ -> D-glucono-1,5-lactone + NADH + H+ [Pseudomonas sp., Pseudomonas sp. MSU-1]; D-mannose + NAD+ -> D-manno-1,5-lactone + NADH [Pseudomonas sp., Pseudomonas sp. MSU-1]; no activity with: D-glucuronic acid, D-galacturonic acid, D-galactose 6-phosphate, D-glucose 6-phosphate, D-glucosamine, N-acetyl-D-glucosamine, 6-deoxy-D-allose, 6-iodo-6-deoxy-D-galactose, 2-acetamide-6-deoxy-D-allose, 2-acetamido-6-deoxy-D-altrose [Pseudomonas sp., Pseudomonas sp. MSU-1]
Cofactors: NAD+ (cofactor) [Pseudomonas sp.]
KM: 0.86 mM for D-glucose [Pseudomonas sp.]; 5.8 mM for D-fucose [Pseudomonas sp.]; 80 mM for NAD+ [Pseudomonas sp.]
Specific activity: 66 µmol/min/mg [Pseudomonas sp.]
pH optimum: 8-8.5 (Tris-HCl buffer) [Pseudomonas sp.]; 9-10 (glycine-NaOH buffer) [Pseudomonas sp.]
Storage: stable to freezing for at least 6 months, pH 7.0, 10 mM sodium phosphate buffer [Pseudomonas sp.]

Lin, S.S.; Miyawaki, O.; Nakamura, K. Continuous production of L-carnitine with NADH regeneration by a nanofiltration membrane reactor with coimmobilized L-carnitine dehydrogenase and glucose dehydrogenase (1999), J. Biosci. Bioeng., 87, 361-364.
Organisms: Pseudomonas putida, Pseudomonas putida IAM 12014
Protein: IAM 12014 [Pseudomonas putida, Pseudomonas putida IAM 12014]
Substrates and products: D-glucose + NAD+ -> D-glucono-1,5-lactone + NADH + H+ [Pseudomonas putida, Pseudomonas putida IAM 12014]
Application: synthesis (glucose dehydrogenase and L-carnitine dehydrogenase are coimmobilized in a nanofiltration membrane bioreactor for the continuous production of 1-carnitine from 3-dehydrocarnitine with NADH regeneration) [Pseudomonas putida]

Giardina, P.; DeBasia, M.G.; DeRosa, M.; Gambacort, A.; Buonocore, V. Glucose dehydrogenase from the thermoacidophilic archaebacterium Sulfolobus solfataricus (1986), Biochem. J., 239, 517-522.
Organisms: Saccharolobus solfataricus, Saccharolobus solfataricus MT-4 / DSM 5833
Substrates and products: 2-amino-2-deoxy-D-glucose + NAD+ -> ? + NADH (26% activity compared to D-glucose in combination with NAD+) [Saccharolobus solfataricus]; 2-amino-2-deoxy-D-glucose + NADP+ -> ? + NADPH (5% activity compared to D-glucose in combination with NAD+) [Saccharolobus solfataricus]; 2-deoxy-D-glucose + NAD+ -> 2-deoxy-D-glucono-1,5-lactone + NADH + H+ (12% activity compared to D-glucose in combination with NAD+) [Saccharolobus solfataricus, Saccharolobus solfataricus MT-4 / DSM 5833]; 2-deoxy-D-glucose + NADP+ -> ? + NADPH (25% activity compared to D-glucose in combination with NAD+) [Saccharolobus solfataricus]; 6-deoxy-D-glucose + NAD+ -> 6-deoxy-D-glucono-1,5-lactone + NADH + H+ (66% activity compared to D-glucose in combination with NAD+) [Saccharolobus solfataricus, Saccharolobus solfataricus MT-4 / DSM 5833]; 6-deoxy-D-glucose + NADP+ -> ? + NADPH (9% activity compared to D-glucose in combination with NAD+) [Saccharolobus solfataricus]; D-altrose + NAD+ -> D-altrono-1,5-lactone + NADH + H+ (5% activity compared to D-glucose in combination with NAD+) [Saccharolobus solfataricus]; D-altrose + NADP+ -> ? + NADPH (12% activity compared to D-glucose in combination with NAD+) [Saccharolobus solfataricus]; D-galactose + NAD+ -> D-galactono-1,5-lactone + NADH + H+ (15% activity compared to D-glucose in combination with NAD+) [Saccharolobus solfataricus]; D-glucose + NAD+ -> D-glucono-1,5-lactone + NADH + H+ (100% activity) [Saccharolobus solfataricus, Saccharolobus solfataricus MT-4 / DSM 5833]; D-glucose + NADP+ -> D-glucono-1,5-lactone + NADPH + H+ (9% activity compared to D-glucose in combination with NAD+) [Saccharolobus solfataricus, Saccharolobus solfataricus MT-4 / DSM 5833]; D-gulose + NAD+ -> ? + NADH (8% activity compared to D-glucose in combination with NAD+) [Saccharolobus solfataricus]; D-gulose + NADP+ -> ? + NADPH (12% activity compared to D-glucose in combination with NAD+) [Saccharolobus solfataricus]; D-idose + NAD+ -> ? + NADH (65% activity compared to D-glucose in combination with NAD+) [Saccharolobus solfataricus]; D-idose + NADP+ -> ? + NADPH (12% activity compared to D-glucose in combination with NAD+) [Saccharolobus solfataricus]; D-mannose + NADP+ -> ? + NADPH (4% activity compared to D-glucose in combination with NAD+) [Saccharolobus solfataricus]; D-ribose + NADP+ -> ? + NADPH (4% activity compared to D-glucose in combination with NAD+) [Saccharolobus solfataricus]; D-xylose + NAD+ -> ? + NADH (26% activity compared to D-glucose in combination with NAD+) [Saccharolobus solfataricus]; D-xylose + NADP+ -> ? + NADPH (28% activity compared to D-glucose in combination with NAD+) [Saccharolobus solfataricus]; no activity towards D-mannose,D-galactose, and D-ribose in combination with NAD+ [Saccharolobus solfataricus, Saccharolobus solfataricus MT-4 / DSM 5833]
Cofactors: NAD+ [Saccharolobus solfataricus]; NADP+ [Saccharolobus solfataricus]
Metals and ions: Ca2+ (maximally active at 20 mM) [Saccharolobus solfataricus]; Mg2+ (maximally active at 20 mM) [Saccharolobus solfataricus]; Mn2+ (maximally active at 20 mM) [Saccharolobus solfataricus]; Zn2+ is partially effective, whereas Ni2+, Cd2+ and univalent cations are ineffective in promoting enzyme reactivation [Saccharolobus solfataricus]
Inhibitors (-): 2-mercaptoethanol (rapid inactivation at 1 mM) [Saccharolobus solfataricus]; 5,5'-dithiobis-(2-nitrobenzoic acid) [Saccharolobus solfataricus]; EDTA (5% residual activity at 50 mM, addition of Mg2+ in excess restored the initial activity) [Saccharolobus solfataricus]; Guanidinium chloride (rapid inactivation at 4 M) [Saccharolobus solfataricus]; D-alactose, D-mannose and D-ribose, in concentrations as high as 0.04 mM do not inhibit glucose oxidation by NAD+ [Saccharolobus solfataricus]; N-ethylmaleimide [Saccharolobus solfataricus]; NADPH (inhibits the NAD+-dependent carbohydrate oxidations in a competitive manner with respect to NAD+) [Saccharolobus solfataricus]; tetrahydrofuran [Saccharolobus solfataricus]
Ki: 0.075 mM for NADPH (using D-glucose as a substrate) [Saccharolobus solfataricus]
IC50: 1 mM for N-ethylmaleimide (at 25°C and pH 9) [Saccharolobus solfataricus]; 3 mM for 5,5'-dithiobis-(2-nitrobenzoic acid) (at 25°C and pH 9) [Saccharolobus solfataricus]
KM: 0.03 mM for NADP+ (in the presence of D-galactose, in 100 mM triethanolamine/HCl buffer, 20 mM MgCl2, at 70°C) [Saccharolobus solfataricus]; 0.03 mM for NADP+ (in the presence of D-glucose, in 100 mM triethanolamine/HCl buffer, 20 mM MgCl2, at 70°C) [Saccharolobus solfataricus]; 0.03 mM for NADP+ (in the presence of D-xylose, in 100 mM triethanolamine/HCl buffer, 20 mM MgCl2, at 70°C) [Saccharolobus solfataricus]; 0.44 mM for D-glucose (in the presence of NADP+, in 100 mM triethanolamine/HCl buffer, 20 mM MgCl2, at 70°C) [Saccharolobus solfataricus]; 1.2 mM for NAD+ (in the presence of D-glucose, in 100 mM triethanolamine/HCl buffer, 20 mM MgCl2, at 70°C) [Saccharolobus solfataricus]; 1.2 mM for NAD+ (in the presence of D-xylose, in 100 mM triethanolamine/HCl buffer, 20 mM MgCl2, at 70°C) [Saccharolobus solfataricus]; 2.2 mM for D-xylose (in the presence of NADP+, in 100 mM triethanolamine/HCl buffer, 20 mM MgCl2, at 70°C) [Saccharolobus solfataricus]; 8 mM for D-glucose (in the presence of NAD+, in 100 mM triethanolamine/HCl buffer, 20 mM MgCl2, at 70°C) [Saccharolobus solfataricus]; 22 mM for D-galactose (in the presence of NADP+, in 100 mM triethanolamine/HCl buffer, 20 mM MgCl2, at 70°C) [Saccharolobus solfataricus]; 68 mM for D-xylose (in the presence of NAD+, in 100 mM triethanolamine/HCl buffer, 20 mM MgCl2, at 70°C) [Saccharolobus solfataricus]
Specific activity: 0.7 µmol/min/mg (unpurified enzyme, at 70°C) [Saccharolobus solfataricus]; 437 µmol/min/mg (after 623fold purification, at 70°C) [Saccharolobus solfataricus]
Subunits: homodimer (2 * 60200, gel filtration, in the presence of 6 M guanidinium chloride) [Saccharolobus solfataricus]; homotetramer (4 * 30100, gel filtration, in the presence of 5% (w/v) SDS) [Saccharolobus solfataricus]
Molecular weight: 30100 Da (4 * 30100, gel filtration, in the presence of 5% (w/v) SDS) [Saccharolobus solfataricus]; 60200 Da (2 * 60200, gel filtration, in the presence of 6 M guanidinium chloride) [Saccharolobus solfataricus]; 124000 Da (gel filtration) [Saccharolobus solfataricus]
pH optimum: 8 [Saccharolobus solfataricus]
Temperature optimum: 77 °C [Saccharolobus solfataricus]
pH stability: 5-9 (the enzyme stability does not vary significantly in the pH range 5-9) [Saccharolobus solfataricus]
Storage: 37°C, in the presence of 20 mM MgCl2 and 20% (v/v) ethylene glycol, 40 days, 50% loss of activity [Saccharolobus solfataricus]; 4°C, in the presence of 20 mM MgCl2 and 20% (v/v) ethylene glycol, several months, remains stable [Saccharolobus solfataricus]; 70°C, in the presence of 20 mM MgCl2 and 20% (v/v) ethylene glycol, 45 h, 50% loss of activity [Saccharolobus solfataricus]
Organic solvents: Acetone (stable in the presence of chaotropic agents and water-miscible organic solvents such as acetone) [Saccharolobus solfataricus]; Ethanol (a slow time-dependent decrease of activity is observed in the presence of ethanol) [Saccharolobus solfataricus]; Methanol (stable in the presence of chaotropic agents and water-miscible organic solvents such as methanol) [Saccharolobus solfataricus]; 2 M urea and 0.05% (w/v) SDS do not cause any loss of enzymic activity [Saccharolobus solfataricus]; SDS (a slow time-dependent decrease of activity is observed in the presence of 0.1% SDS) [Saccharolobus solfataricus]; urea (a slow time-dependent decrease of activity is observed in the presence of 4 M urea) [Saccharolobus solfataricus]
Purification: SP-Sephadex C-50 gel filtration, phenyl-Sepharose column chromatography, and Affi-Gel Blue matrix gel filtration [Saccharolobus solfataricus]
Names used: glucose dehydrogenase [Saccharolobus solfataricus]

Manjon, A.; Obon, J.M.; Casanova, P.; Fernandez, V.M.; Ilborra1, J.L. Increased activity of glucose dehydrogenase co-immobilized with a redox mediator in a bioreactor with electrochemical NAD+ regeneration (2002), Biotechnol. Lett., 24, 1227-1232.
Organisms: Komagataeibacter xylinus
Protein: i.e. Acetobacter xylinum
Natural substrates and products: D-glucose + NAD+ -> D-glucono-1,5-lactone + NADH + H+
Cofactors: NAD+
pH optimum: 7 (assay at)
Temperature optimum: 30 °C (assay at)
Application: biotechnology (immobilization of GDH1 on the surface of a graphite felt electrode, construction and optimization of an electrochemical bioreactor, co-immobilization of 3,4-dihydroxybenzaldehyde as mediator allows the system to operate at 0.2 V and increases both the activity (2.4-times) and the stability of the immobilized enzyme by 2.2-times, the immobilized enzyme is termed IMGDH1)
Names used: GDH; GDH1; glucose dehydrogenase

Vazquez-Figueroa, E.; Yeh, V.; Broering, J.; Chaparro-Riggers, J.; Bommarius, A. Thermostable variants constructed via the structure-guided consensus method also show increased stability in salts solutions and homogeneous aqueous-organic media (2008), Protein Eng. Des. Sel., 21, 673-680.
Organisms: Bacillus subtilis, Bacillus subtilis 168
Substrates and products: D-glucose + NADP+ -> D-glucono-1,5-lactone + NADPH + H+ [Bacillus subtilis, Bacillus subtilis 168]
Variants: E170K (has enhanced stability when compared to the wild-type with half-life of ca. 9 min at 65°C. Stability dependence on salt concentration) [Bacillus subtilis]; E170K/Q252L (has enhanced stability when compared to the wild-type with half-life of ca. 5000 min at 65°C. The mutant demonstrates high stability regardless of salt-type at both water activities of 0.99 and 0.95) [Bacillus subtilis]; P45A/F155Y/V227A (has enhanced stability when compared to the wild-type with half-life of ca. 0.05 min at 65°C. Most labile variant has significantly lower stability in ethanol, acetone, and 1,4-dioxane than other variants) [Bacillus subtilis]; P45A/N46E/F155Y/E170K/V227A/W230F/Q252L (has enhanced stability when compared to the wild-type with half-life of ca. 5000 min at 65°C. The mutant demonstrates high stability regardless of salt-type at both water activities of 0.99 and 0.95) [Bacillus subtilis]
Cloning: His-tag GDH variants, into pET28a and expressed in Escherichia coli BL21(DE3) [Bacillus subtilis]
Purification: His-tag GDH variants [Bacillus subtilis]
Names used: GDH [Bacillus subtilis]

Zhang, X.; Rao, Z.; Zhang, L.; Xu, M.; Yang, T. Efficient 9alpha-hydroxy-4-androstene-3,17-dione production by engineered Bacillus subtilis co-expressing Mycobacterium neoaurum 3-ketosteroid 9alpha-hydroxylase and B. subtilis glucose 1-dehydrogenase with NADH regeneration (2016), SpringerPlus, 5, 1207.
Organisms: Bacillus subtilis, Bacillus subtilis 168
Natural substrates and products: D-glucose + NAD+ -> D-glucono-1,5-lactone + NADH + H+ [Bacillus subtilis, Bacillus subtilis 168]
Cofactors: NAD+ [Bacillus subtilis]
Subunits: x * 30000, SDS-PAGE [Bacillus subtilis]
Molecular weight: 30000 Da (x * 30000, SDS-PAGE) [Bacillus subtilis]
Names used: GDH [Bacillus subtilis]

Hu, D.; Wen, Z.; Li, C.; Hu, B.; Zhang, T.; Li, J.; Wu, M. Characterization of a robust glucose 1-dehydrogenase, SyGDH, and its application in NADPH regeneration for the asymmetric reduction of haloketone by a carbonyl reductase in organic solvent/buffer system (2020), Proc. Biochem., 89, 55-62 .
Organisms: synthetic construct
Protein: a codon-optimized gene Sygdh encoding glucose 1-dehydrogenase (SyGDH) is synthesized based on the putative GDH gene sequence (Ta0897) in Thermoplasma acidophilum genomic DNA, and expressed in Escherichia coli BL21(DE3)
Substrates and products: beta-D-galactose + NAD+ -> D-galactono-1,5-lactone + NADH; D-glucose + NAD+ -> D-glucono-1,5-lactone + NADH + H+ (the enzyme prefers NADP+ as coenzyme to NAD+); D-glucose + NADP+ -> D-glucono-1,5-lactone + NADPH + H+; the enzyme shows no activity towards D-xylose, D-mannose, D-maltose, glucose 6-phosphate and sucrose
Cofactors: NAD+ (the enzyme prefers NADP+ as coenzyme to NAD+); NADP+ (the enzyme prefers NADP+ as coenzyme to NAD+)
Metals and ions: Zn2+
Inhibitors (-): Cu2+; EDTA
KM: 0.67 mM for NAD+ (pH 7.5, 40°C); 7.48 mM for D-glucose (pH 7.5, 40°C); 157.9 mM for NADP+ (pH 7.5, 40°C)
kcat: 64.9 s-1 for D-glucose (pH 7.5, 40°C); 69.7 s-1 for NAD+ (pH 7.5, 40°C); 101.9 s-1 for NADP+ (pH 7.5, 40°C)
kcat/KM: 0.64 mM-1 s-1 for NADP+ (pH 7.5, 40°C); 8.67 mM-1 s-1 for D-glucose (pH 7.5, 40°C); 104 mM-1 s-1 for NAD+ (pH 7.5, 40°C)
Specific activity: 8.5 µmol/min/mg (40°C, pH 7.5, coenzyme: NAD+); 86.3 µmol/min/mg (40°C, pH 7.5, coenzyme: NADP+)
pH optimum: 7.5
pH range: 5.5-8 (pH 5.5: about 50% of maximal activity, pH 8.0: about 40% of maximal activity)
Temperature optimum: 40 °C
Temperature range: 10-60 °C (10°C: about 35% of maximal activity, 20°C: about 80% of maximal activity, 60°C: about 75% of maximal activity)
Organic solvents: DMSO (retains over 90% activity after incubation in organic solvent/buffer (1:1, v/v) system at 40°C and 220 rpm for 12 h); Ethanol (retains over 90% activity after incubation in organic solvent/buffer (1:1, v/v) system at 40°C and 220 rpm for 12 h); isopropanol (retains over 90% activity after incubation in organic solvent/buffer (1:1, v/v) system at 40°C and 220 rpm for 12 h); Methanol (retains over 90% activity after incubation in organic solvent/buffer (1:1, v/v) system at 40°C and 220 rpm for 12 h); N,N-dimethylformamide (half-life of 3 h)
Cloning: a codon-optimized gene Sygdh encoding glucose 1-dehydrogenase (SyGDH) is synthesized based on the putative GDH gene sequence (Ta0897) in Thermoplasma acidophilum genomic DNA, and expressed in Escherichia coli BL21(DE3)
Purification: affinity chromatographys
Application: application in NADPH regeneration for the asymmetric reduction of haloketone by a carbonyl reductase in organic solvent/buffer system
Names used: glucose 1-dehydrogenase; SyGDH